MNXR152763: UDP-N-acetyl-D-glucosamine:undecaprenyl-phosphate N-acetyl-D-glucosamine phosphotransferase

Reaction: UDP-N-acetyl-alpha-D-glucosamine (MNXM1104529) + all-trans-undecaprenyl phosphate (MNXM1371451) = UMP (MNXM1104823) + N-acetyl-alpha-D-glucosaminyl-di-trans,octa-cis-undecaprenyl diphosphate (MNXM1363754)
Mass and charge balanced.
Compounds:
- UDP-N-acetyl-alpha-D-glucosamine (MNXM1104529; chebi:57705), C17H25N3O17P2, charge -2, SMILES CC(=O)N[C@H]1[C@@H](OP(=O)([O-])OP(=O)([O-])OC[C@H]2O[C@@H](N3C=CC(=O)NC3=O)[C@H](O)[C@@H]2O)O[C@H](CO)[C@@H](O)[C@@H]1O
- all-trans-undecaprenyl phosphate (MNXM1371451; chebi:57654), C55H89O4P, charge -2, SMILES CC(C)=CCC/C(C)=C/CC/C(C)=C/CC/C(C)=C/CC/C(C)=C/CC/C(C)=C/CC/C(C)=C/CC/C(C)=C/CC/C(C)=C/CC/C(C)=C/CC/C(C)=C/COP(=O)([O-])[O-]
- UMP (MNXM1104823; chebi:57865), C9H11N2O9P, charge -2, SMILES O=C1C=CN([C@@H]2O[C@H](COP(=O)([O-])[O-])[C@@H](O)[C@H]2O)C(=O)N1
- N-acetyl-alpha-D-glucosaminyl-di-trans,octa-cis-undecaprenyl diphosphate (MNXM1363754; chebi:62959), C63H103NO12P2, charge -2, SMILES CC(=O)N[C@H]1[C@@H](OP(=O)([O-])OP(=O)([O-])OC/C=C(/C)CC/C=C(/C)CC/C=C(/C)CC/C=C(/C)CC/C=C(/C)CC/C=C(/C)CC/C=C(/C)CC/C=C(/C)CC/C=C(\C)CC/C=C(\C)CCC=C(C)C)O[C@H](CO)[C@@H](O)[C@@H]1O
EC numbers: 2.7.8.33 (UDP-N-acetylglucosamine--undecaprenyl-phosphate N-acetylglucosaminephosphotransferase)

The same reaction in each source database:
- ModelSEED rxn08040 (UDP-N-acetyl-D-glucosamine:undecaprenyl-phosphate N-acetyl-D-glucosamine phosphotransferase; GPT (ambiguous); GlcNAc-P-P-Und synthase; R08856; TagO; UDP-GIcNAc:undecaprenyl phosphate N-acetylglucosaminyl 1-P transferase; UDP-GlcNAc:undecaprenyl-phosphate GlcNAc-1-phosphate transferase; UDP-N-acetyl-D-glucosamine:ditrans,octacis-undecaprenyl phosphate N-acetyl-D-glucosaminephosphotransferase; UDP-N-acetylglucosamine:undecaprenyl-phosphate GlcNAc-1-phosphate transferase; UDP-N-acetylglucosamine:undecaprenylphosphate N-acetylglucosamine -1-phosphate transferase; WecA; WecA transferase): UDP-N-acetylglucosamine + Undecaprenylphosphate = UMP + Undecaprenyl diphospho N-acetyl-glucosamine
